A KEGG ortholog group

Pathways
* Virion - Herpesvirus (map03266)

Functional classification
* KEGG Orthology (KO) > Brite Hierarchies > Viral protein families > Viral proteins
* Viral proteins > dsDNA viruses > Human herpes simplex virus 1/2

This ortholog is Herpesviridae tegument protein UL51.
KEGG ortholog K26023
Symbol: UL51

References
* Nozawa N et al. Herpes simplex virus type 1 UL51 protein is involved in maturation and egress of virus particles. J Virol 79:6947-56 (2005) PMID:15890934
